Mesosulfuron: biotransformation pathway (enviPath, EAWAG-SOIL)

Under aerobic conditions mesosulfuron was moderately degraded with a half-life of 10 to 150 days. The mineralisation was with varying with around 15 to 30% after 150 days moderate in a few studies. In other studies the mineralisation was poor. Nine metabolites were identified, of which seven accounted for more than 5% of the applied radioactivity. These seven metabolites were considered as major compounds. The six major compounds BCS-AA25052 (AE F092944), O-desmethyl mesosulfuron acid (AE F160460), O-desmethyl mesosulfuron (AE F160459), BCS-AB40283 (AE F099095), mesosulfuron acid (AE F154851) and benzisothiazole (AE F147447) are all moderately slow degraded with a half-life between 10 to 150 days. The only fast degrading major metabolite was Ester sulfonamide (AE F140584), with a half-life shorter than 8 days. The only detected minor metabolite was mesosulfuron-methyl-des-methyl-guanidine (BCS-CV14885).